pyrimidine ribonucleotides interconversion

Organism: Homo sapiens
Source: HumanCyc (Pathway Commons 12) PWY-5687

General Background Pyrimidine and purine nucleotides represent fundamental compounds central to both primary metabolism and many aspects of secondary metabolism. Involved in many cellular processes, pyrimidines are considered of vital importance for growth, development and reproduction. The de novo biosynthesis of pyrimidine ribonucleotides gives rise to UMP (UMP) from which all other pyrimidines within the cell are derived. Further phosphotransfer and nucleotide modification reactions (illustrated in this pathway) convert the monophosphate to diphosphate and triphosphate nucleotides. UDP is of special importance as it serves as a glycosyl carrier in a plethora of reactions involved in many primary and secondary metabolism pathways. About This Pathway The pyrimidine nucleotide metabolism enclosing phosphotransfer and nucleotide modification routes appears to connect to a network of interacting metabolic pathways involved in growth and development which is not well understood. The first enzyme of the pathway, catalyzes the phosphorylation of UMP to form UDP. The conserved glycine-rich sequence GGPG(S/A)GK, a hallmark for all eukaryotic monophosphokinases, has been found of significant importance for ATP binding and enzyme catalysis. The next enzyme in the pathway, nucleoside-dip-kin-cplx (NDK), catalyzes a reaction in which the terminal phosphate of a nucleoside-triphosphate is transferred to a nucleoside-diphosphate - in this case, the transfer of a phosphate from ATP to UDP, forming UTP. The enzyme has a broad substrate specificity, and is involved in the biosynthesis of several nucleoside-triphosphates, including formation of CTP from CDP. Interconversion between thymidine and cytidine nucleosides is made possible by the glutamine (or ammonia)-dependent enzyme ctpsyn-cplx.

Steps in order, forming a cycle whose starting point here is arbitrary:

Step 1. UTP + H2O → UDP + phosphate + H+
Equation: H2O + UTP → H+ + phosphate + UDP
Takes place in: cytosol
EC 3.6.1.15
Next: step 2

Step 2. UDP + ATP → UTP + ADP
Equation: ATP + UDP → ADP + UTP
Takes place in: cytosol
Catalysed by: Nucleoside diphosphate kinase homolog 5 (NME5) | nucleoside diphosphate kinase | NDK (NME4) [mitochondrion] | NDK B (NME2) | NDK (NME2P1) | NDK 3 (NME3) | NDK 7 (NME7) | NDK 6 (NME6) (EC 2.7.4.6)
Where:
  nucleoside diphosphate kinase = complex of 3 NDK A (NME1), 3 NDK B (NME2)
References, PMID: 9924799
Next: step 3, step 1, step 6

Step 3. UTP + 2 H2O → uridine-5'-phosphate + 2 phosphate + 2 H+
Equation: 2 H2O + UTP → 2 H+ + 2 phosphate + UMP
Takes place in: cytosol
Catalysed by: SCAN-1 (CANT1) (EC 3.6.1.5)
Next: step 4

Step 4. ATP + uridine-5'-phosphate → ADP + UDP
Equation: ATP + UMP → ADP + UDP
Takes place in: cytosol
EC 2.7.4.22
Next: step 5, step 2

Step 5. UDP + H2O → uridine-5'-phosphate + phosphate + H+
Equation: H2O + UDP → H+ + phosphate + UMP
Takes place in: cytosol
EC 3.6.1.6
Next: step 4

Step 6. ATP + UTP + L-glutamine + H2O → ADP + CTP + L-glutamate + phosphate + 2 H+
Equation: ATP + H2O + UTP + gln → CTP + glt + ADP + 2 H+ + phosphate
Takes place in: cytosol
Catalysed by: CTP synthase II (CTPS2) | CTP synthase 1 (CTPS1) (EC 6.3.4.2)
References, PMID: 10899599, 16179339
Next: step 7, step 8, step 9

Step 7. CTP + H2O → CDP + phosphate + H+
Equation: CTP + H2O → CDP + H+ + phosphate
Takes place in: cytosol
EC 3.6.1.15
Next: step 11

Step 8. CDP + ATP ↔ CTP + ADP
Equation: CDP + ATP <=> CTP + ADP
Takes place in: cytosol
Catalysed by: Nucleoside diphosphate kinase homolog 5 (NME5) | NDK (NME4) [mitochondrion] | NDK 3 (NME3) | NDK 6 (NME6) | nucleoside diphosphate kinase | NDK 7 (NME7) | NDK B (NME2) | NDK (NME2P1) (EC 2.7.4.6)
References, PMID: 9924799
Next: step 11

Step 9. CTP + 2 H2O → CMP + 2 phosphate + 2 H+
Equation: CTP + 2 H2O → CMP + 2 H+ + 2 phosphate
Takes place in: cytosol
Catalysed by: SCAN-1 (CANT1) (EC 3.6.1.5)
Next: step 10

Step 10. CMP + ATP → ADP + CDP
Equation: ATP + CMP → CDP + ADP
Takes place in: cytosol
Catalysed by: UMP/CMP kinase (CMPK1) [cytoplasm] | UMP-CMP kinase 2, mitochondrial (CMPK2) (EC 2.7.4.14)
References, PMID: 11912132
Next: step 11

Step 11. CDP + H2O → CMP + phosphate + H+
Equation: CDP + H2O → CMP + H+ + phosphate
Takes place in: cytosol
EC 3.6.1.6
Next: step 10

Members (13): CANT1, CMPK1, CMPK2, CTPS1, CTPS2, NME1, NME2, NME2P1, NME3, NME4, NME5, NME6, NME7